Curated chemical-gene interactions, Comparative Toxicogenomics Database
Organism: Carassius auratus

The compound results in increased activity of protein:
- ESR1 (PMID 18980245)

Compound: fisetin (MeSH C017875)
